Type: peptide

Targets:
IL-33 (inhibitor, binding; pKd 6.6; human; PMID 29045903)
IL-33 (inhibitor, binding; pKd 9.2; mouse; PMID 29045903)

Ligand: HpARI